GAP-43-Galphai complex
Mus musculus, CORUM

Functions: regulation of cell division
Purification: coimmunoprecipitation
Reference: PMID 26380950

Subunits (2):
- Gap43 (growth associated protein 43): Neuromodulin
- Gnai1 (G protein subunit alpha i1): Guanine nucleotide-binding protein G(i) subunit alpha-1
